Organism: Mus musculus

Receptors in cell-cell communication lists:
- Stab1 (Stabilin-1): listed by ConnectomeDB2025; inferred from the human pair; PMID 36325910
- Stab2 (Stabilin-2): listed by ConnectomeDB2025; inferred from the human pair; PMID 36325910

Ligand: Tgfbi
Protein name: Transforming growth factor-beta-induced protein ig-h3